MNXR179621: RXNQT-4156

Reaction: CPDQT-17 + O2 = 3-(all-trans-nonaprenyl)benzene-1,2-diol
Not balanced or not checked.
Compounds:
- CPDQT-17 (MNXM507102; seedM:cpd29744)
- O2 (MNXM735438; chebi:15379), O2, charge 0, SMILES O=O
- 3-(all-trans-nonaprenyl)benzene-1,2-diol (MNXM9977; chebi:84517), C51H78O2, charge 0, SMILES CC(C)=CCC/C(C)=C/CC/C(C)=C/CC/C(C)=C/CC/C(C)=C/CC/C(C)=C/CC/C(C)=C/CC/C(C)=C/CC/C(C)=C/CC1=CC=CC(O)=C1O

The same reaction in each source database:
- ModelSEED rxn31064 (RXNQT-4156; reac_1274): O2 + CPDQT-17 = 2-nonaprenyl-6-hydroxyphenol
